ASG7 (SGD:S000003706)
Organism: Saccharomyces cerevisiae S288C
Type: Gene Ontology causal activity model

Annotated activities:
- ASG7 acts in conjugation with cellular fusion [PMID 10568744]
- ASG7 has no recorded molecular function [GO_REF:0000015]
Other statements:
- ASG7 (located in plasma membrane) [PMID 11073983]